Mtap1s: innate immunity interactions
Curated in InnateDB. Organism: Mus musculus.

- Mtap1s interacts with Myd88 (physical association). anti bait coimmunoprecipitation, macrophage, ascites, PMID 26565030